RHEA:24368: ornithine cyclodeaminase

Enzyme classification: EC 4.3.1.12, ornithine cyclodeaminase
Equation: L-ornithine = L-proline + NH4(+)
Left side:
- L-ornithine [L-ornithinium(1+)]: CHEBI:46911; formula C5H13N2O2, charge 1; SMILES [NH3+]CCC[C@H]([NH3+])C(=O)[O-]
Right side:
- L-proline [L-proline zwitterion]: CHEBI:60039; formula C5H9NO2, charge 0; SMILES O=C([O-])[C@@H]1CCC[NH2+]1
- NH4(+) [ammonium]: CHEBI:28938; formula H4N, charge 1; SMILES [NH4+]
Reaction SMILES (left to right): [NH3+]CCC[C@H]([NH3+])C(=O)[O-]>>O=C([O-])[C@@H]1CCC[NH2+]1.[H][N+]([H])([H])[H]
Status: approved, chemically balanced.
Gene Ontology function: GO:0008473 ornithine cyclodeaminase activity
Cross-references: MetaCyc ORNITHINE-CYCLODEAMINASE-RXN; KEGG R00671

Enzymes curated in Swiss-Prot (13 proteins, 13 organisms):
- Agrobacterium fabrum (strain C58 / ATCC 33970) (Agrobacterium tumefaciens (strain C58)): ocd, Ornithine cyclodeaminase (P09773; experimental; PMID:3281832)
- Agrobacterium tumefaciens (strain Ach5): ocd, Ornithine cyclodeaminase (Q59701; experimental; PMID:2644238)
- Methanococcus maripaludis (strain DSM 14266 / JCM 13030 / NBRC 101832 / S2 / LL): MMP1218, Ornithine cyclodeaminase (Q6LXX7; experimental; PMID:30636068)
- Nostoc sp. (strain PCC 7120 / SAG 25.82 / UTEX 2576): agrE, Bifunctional arginine dihydrolase/ornithine cyclodeaminase AgrE (Q8YMD9; physiological direction left-to-right; experimental; PMID:30636068)
- Pseudomonas putida (strain ATCC 47054 / DSM 6125 / CFBP 8728 / NCIMB 11950 / KT2440): ocd, Ornithine cyclodeaminase (Q88H32; experimental; PMID:23806148)
- Archaeoglobus fulgidus (strain ATCC 49558 / DSM 4304 / JCM 9628 / NBRC 100126 / VC-16): AF_1278, Ornithine cyclodeaminase (O28990; by similarity)
- Brucella abortus biovar 1 (strain 9-941): ocd, Ornithine cyclodeaminase (Q59175; by similarity)
- Brucella melitensis biotype 1 (strain ATCC 23456 / CCUG 17765 / NCTC 10094 / 16M): ocd, Ornithine cyclodeaminase (Q8YCY1; by similarity)
- Brucella suis biovar 1 (strain 1330): ocd, Ornithine cyclodeaminase (Q8FVE4; by similarity)
- Methanocaldococcus jannaschii (strain ATCC 43067 / DSM 2661 / JAL-1 / JCM 10045 / NBRC 100440) (Methanococcus jannaschii): MJ1480, Ornithine cyclodeaminase (Q58875; by similarity)
- Methanopyrus kandleri (strain AV19 / DSM 6324 / JCM 9639 / NBRC 100938): MK0866, Ornithine cyclodeaminase (Q8TX14; by similarity)
- Methanothermobacter thermautotrophicus (strain ATCC 29096 / DSM 1053 / JCM 10044 / NBRC 100330 / Delta H) (Methanobacterium thermoautotrophicum): MTH_867, Ornithine cyclodeaminase (O26953; by similarity)
- Synechocystis sp. (strain ATCC 27184 / PCC 6803 / Kazusa): argZ, Bifunctional arginine dihydrolase/ornithine cyclodeaminase ArgZ (P74535; physiological direction left-to-right; by similarity)

Literature: PMID:15518536, PMID:4399881, PMID:15103146, PMID:4154941
